MNXR114395: 5'-deoxyadenosine aminohydrolase

Reaction: 5'-deoxyadenosine + H(+) + H2O = 5'-deoxyinosine + NH4(+)
Mass and charge balanced.
Compounds:
- 5'-deoxyadenosine (MNXM1103313; chebi:17319), C10H13N5O3, charge 0, SMILES C[C@H]1O[C@@H](N2C=NC3=C2N=CN=C3N)[C@H](O)[C@@H]1O
- H(+) (MNXM1; mnx:PROTON), H, charge 1, SMILES [H+]
- H2O (WATER; mnx:WATER), H2O, charge 0, SMILES [H]O[H]
- 5'-deoxyinosine (MNXM145884; chebi:82775), C10H12N4O4, charge 0, SMILES C[C@H]1O[C@@H](N2C=NC3=C2N=CN=C3O)[C@H](O)[C@@H]1O
- NH4(+) (MNXM729302; chebi:28938), H4N, charge 1, SMILES [H][N+]([H])([H])[H]
EC numbers: 3.5.4.41 (5'-deoxyadenosine deaminase)

The same reaction in each source database:
- KEGG R11094 (5'-deoxyadenosine aminohydrolase): 5'-Deoxyadenosine + H2O <=> 5'-Deoxyinosine + Ammonia
- MetaCyc RXN-15568: 5'-deoxyadenosine + H2O + H+ => 5'-deoxyinosine + ammonium
- Rhea 42892: 5'-deoxyadenosine + H2O + H(+) = 5'-deoxyinosine + NH4(+)
- ModelSEED rxn44560: H2O + H+ + 5'-Deoxyadenosine = NH3 + 5'-deoxyinosine
